S-adenosyl-L-methionine biosynthesis in Salinispora tropica (strain ATCC BAA-916 / DSM 44818 / JCM 13857 / NBRC 105044 / CNB-440)

Class: Amino-acid biosynthesis

Sub-pathway: S-adenosyl-L-methionine from L-methionine
Step 1 of 1: S-adenosylmethionine synthase, gene metK (Strop_1864), UniProt A4X626, EC 2.5.1.6
  L-methionine + ATP + H2O = S-adenosyl-L-methionine + phosphate + diphosphate [RHEA:21080]
  Cofactors: Mg(2+), K(+)
  Location: Cytoplasm
  Function: Catalyzes the formation of S-adenosylmethionine (AdoMet) from methionine and ATP. The overall synthetic reaction is composed of two sequential steps, AdoMet formation and the subsequent tripolyphosphate hydrolysis which occurs prior to release of AdoMet from the enzyme.
  Evidence for the pathway: by sequence model
